N-malonylurea hydrolase
Rhea reaction RHEA:17361

Enzyme classification: EC 3.5.1.95, N-malonylurea hydrolase
Equation: 3-oxo-3-ureidopropanoate + H2O = malonate + urea + H(+)
Left side:
- 3-oxo-3-ureidopropanoate: CHEBI:58775; formula C4H5N2O4, charge -1; SMILES NC(=O)NC(=O)CC(=O)[O-]
- H2O [water]: CHEBI:15377; formula H2O, charge 0; SMILES O
Right side:
- malonate [malonate(2−)]: CHEBI:15792; formula C3H2O4, charge -2; SMILES O=C([O-])CC(=O)[O-]
- urea: CHEBI:16199; formula CH4N2O, charge 0; SMILES NC(N)=O
- H(+) [hydron]: CHEBI:15378; formula H, charge 1; SMILES [H+]
Reaction SMILES (left to right): NC(=O)NC(=O)CC(=O)[O-].[H]O[H]>>O=C([O-])CC(=O)[O-].NC(N)=O.[H+]
Status: approved, chemically balanced.
Gene Ontology function: GO:0033970 N-malonylurea hydrolase activity
Cross-references: MetaCyc 3.5.1.95-RXN; KEGG R07629

Literature: PMID:11485332, PMID:11748240
